Protein: Cyba (cytochrome b-245, alpha polypeptide)
Species: Mus musculus
Database: PhosphoSitePlus regulatory sites
Protein type: EC 1.-.-.-; Membrane protein, integral; Oxidoreductase
UniProt: Q61462

Modified sites with a known effect (1):
- T147 phosphorylation: ERPQVGGtIKQPPTN | domain Cytochrom_B558a | function: molecular association, regulation | protein binding: NOX4 (induced) | PMID 35051590
